A Human Homeotic Transformation Resulting from Mutations in PLCB4 and GNAI3 Causes Auriculocondylar Syndrome.
A Human Homeotic Transformation Resulting from Mutations in PLCB4 and GNAI3 Causes Auriculocondylar Syndrome. Mark J. Rieder, et al. Am J Hum Genet. 2012 May 4;90(5):907-914. PMC3376493, F4

Hypothesized Pathway for Mandibular Patterning Associated with Mutations in the Endothelin-DLX5/6 PathwaySeveral reports support the premise that mutations in the endothelin pathway cause homeotic transformation of the lower (ventral) jaw to a maxillary (dorsal) identity. Mutations in mice of Edn1, Ednra, the G protein αq subunit, Dlx5/Dlx6, and most recently Hand2, each result in a small ventral jaw with dorsal jaw features. Mutations in zebrafish plcb3 lead to the same homeotic transformation. In this figure, cartoons of fish, mice, and humans indicate gene family members in this pathway that, when mutated, result in a homeotic transformation of the dorsal and ventral jaws (left: PLCB4 loss-of-function, right: GNAI3 gain-of-function). The arrow with a dashed line indicates hypothetical signaling between αq and PLCB4. Figure adapted from Marinissen and Gutkind.

Text mining of the figure suggests these Homo sapiens genes: EDN1, EDNRA, GNAI3, PLCB4, PLCB3, DLX6, DLX5
